Psma2 (MGI:MGI:104885)
Organism: Mus musculus
Type: Gene Ontology causal activity model

Other statements:
- Psma2 (part of proteasome core complex) [PMID 20498273]